# Ascovirus virescens ascovirus DNA-directed RNA polymerase b subunit
KEGG ortholog K26621

## Functional classification
  KEGG Orthology (KO) > Not Included in Pathway or Brite > Unclassified: genetic information processing > Viral proteins
